Organism: Homo sapiens
Source: PhosphoSitePlus regulatory sites

Modified sites with a known effect (11):
- S300 phosphorylation: KRERGKAsEVVLRIH | domain 7tm_1 | function: receptor internalization, altered | process: signaling pathway regulation | note: regulates ERK signaling pathway, induces calcium signaling de-sensitization | PMID 29551601
- S323 phosphorylation: DGAHGMRsAKGHTFR | domain 7tm_1 | function: receptor internalization, altered | process: signaling pathway regulation | note: regulates ERK signaling pathway, induces calcium signaling de-sensitization | PMID 29551601
- T328 phosphorylation: MRSAKGHtFRSSLSV | domain 7tm_1 | function: receptor internalization, altered | process: signaling pathway regulation | note: regulates ERK signaling pathway, induces calcium signaling de-sensitization | PMID 29551601
- S331 phosphorylation: AKGHTFRsSLSVRLL | domain 7tm_1 | function: receptor internalization, altered | process: signaling pathway regulation | note: regulates ERK signaling pathway, induces calcium signaling de-sensitization | PMID 29551601
- S332 phosphorylation: KGHTFRSsLSVRLLK | domain 7tm_1 | function: receptor internalization, altered | process: signaling pathway regulation | note: regulates ERK signaling pathway, induces calcium signaling de-sensitization | PMID 29551601
- S334 phosphorylation: HTFRSSLsVRLLKFS | domain 7tm_1 | function: receptor internalization, altered | process: signaling pathway regulation | note: regulates ERK signaling pathway, induces calcium signaling de-sensitization | PMID 29551601
- T442 phosphorylation: GHHWRAStSGLRQDC | function: receptor internalization, altered | process: signaling pathway regulation | note: regulates ERK signaling pathway, induces calcium signaling de-sensitization | PMID 29551601
- T507 phosphorylation: LGPFRRPtTQLRAKV | function: receptor internalization, induced; molecular association, regulation; intracellular localization; receptor internalization, altered | process: signaling pathway regulation | protein binding: ARRB1 (induced) | note: triggers the calcium signaling pathway; regulates ERK signaling pathway, induces calcium signaling de-sensitization | PMID 29551601; 30419287
- S515 phosphorylation: TQLRAKVsSLSHKIR | function: receptor internalization, induced; molecular association, regulation; intracellular localization; receptor internalization, altered | process: signaling pathway regulation | protein binding: ARRB1 (induced) | note: triggers the calcium signaling pathway; regulates ERK signaling pathway, induces calcium signaling de-sensitization | PMID 29551601; 30419287
- S516 phosphorylation: QLRAKVSsLSHKIRA | function: receptor internalization, induced; molecular association, regulation; intracellular localization; receptor internalization, altered | process: signaling pathway regulation | protein binding: ARRB1 (induced) | note: triggers the calcium signaling pathway; regulates ERK signaling pathway, induces calcium signaling de-sensitization | PMID 29551601; 30419287
- S518 phosphorylation: RAKVSSLsHKIRAGG | function: receptor internalization, induced; molecular association, regulation; intracellular localization; receptor internalization, altered | process: signaling pathway regulation | protein binding: ARRB1 (induced) | note: triggers the calcium signaling pathway; regulates ERK signaling pathway, induces calcium signaling de-sensitization | PMID 29551601; 30419287

Protein: ADRA1D (adrenoceptor alpha 1D)
Protein type: GPCR, family 1; Membrane protein, integral; Membrane protein, multi-pass; Receptor, GPCR
UniProt: P25100
